Hepatic Stupor
Organism: Homo sapiens
Source: DisGeNet, disease

Members (13):
- GABRA1, GABRB1, GABRG2, GC, GLUL, LTA, MAOA, MAOB, NOS1, OPRM1, PRKDC, TNF, TSPO